Tef: innate immunity interactions
Curated in InnateDB. Organism: Mus musculus.

Complex of 291 interactors (physical association; G3bp1 rna, Mug1 rna, Sepsecs rna, Kif24 rna, Rtn3 rna, Tmem210 rna, Bpifb5 rna, Bcas1 rna, Mamld1 rna, 4933411K16Rik rna, Mfge8 rna, Tead3 rna, Cope rna, P4htm rna, Dnttip1 rna, Rab11fip2 rna, Dnajc10 rna, Src rna, Fbxo28 rna, Fstl4 rna, Mrpl15 rna, Zc3h10 rna, Mob3b rna, Mt4 rna, Bdkrb1 rna, Hmox1 rna, 6030452D12Rik rna, Ubr3 rna, Ikbke rna, Ctnna1 rna, Dcaf7 rna, Kndc1 rna, Camk1g rna, Dcaf5 rna, Hira rna, Ranbp2 rna, Kpnb1 rna, Mink1 rna, BC025446 rna, 1700019G17Rik rna, Ddx17 rna, Taar9 rna, Pgf rna, Mapk8ip2 rna, Rps2 rna, Slc25a4 rna, Chid1 rna, Slc25a1 rna, Pycrl rna, Tmprss3 rna, Gm6460 rna, Draxin rna, Tnxb rna, Fus rna, Rangap1 rna, Stk17b rna, Gtpbp6 rna, Fgfr4 rna, Miox rna, 2310061C15Rik rna, Tnrc6c rna, Nlrc5 rna, Epn1 rna, Dlst rna, Neu1 rna, Asb13 rna, Rere rna, Luc7l2 rna, Srsf1 rna, Ccnc rna, Ebf4 rna, Chd4 rna, Mknk2 rna, Hadh rna, Scarf2 rna, 2310036O22Rik rna, Acsf2 rna, Cxcr4 rna, Ddi2 rna, Mtch2 rna, Zfp692 rna, Ifngr2 rna, March6 rna, Rundc3a rna, Snhg3 rna, Kpna2 rna, Sox15 rna, BC005537 rna, Hdac10 rna, Pcsk7 rna, Npm3 rna, Pfkl rna, Gabarap rna, Serpina10 rna, Ddx51 rna, Sdk2 rna, Csnk1g2 rna, Pi4ka rna, Rnf115 rna, Sumo3 rna, Gnpat rna, Masp2 rna, Tbrg4 rna, Vamp2 rna, Sdf2l1 rna, Alg9 rna, Cth rna, Parvg rna, Tssk5 rna, Sh3rf1 rna, Zranb2 rna, Sec24c rna, Recql5 rna, Psmd6 rna, Parl rna, Rsl24d1 rna, Rnf5 rna, Mdn1 rna, Rab4b rna, Rexo1 rna, Thumpd3 rna, Atp13a2 rna, Pou2af1 rna, Timm23 rna, Chd3 rna, Tmbim6 rna, Ifrd2 rna, Srsf5 rna, Gnas rna, Smg5 rna, Hnrnpab rna, Mal rna, Pex19 rna, Srpr rna, Rnf4 rna, Olfr1163 rna, Traf2 rna, Bap1 rna, Aspa rna, Shisa5 rna, Acaca rna, Ddx50 rna, Olfr684 rna, Rbx1 rna, Coq6 rna, Dtnb rna, Eif4g1 rna, Morc2a rna, Opn5 rna, Anapc2 rna, Lrrc33 rna, Rabggtb rna, Pdia6 rna, Tcf3 rna, Glt8d1 rna, Wdr61 rna, Inhbb rna, Adnp2 rna, Ilf3 rna, Ubp1 rna, Ranbp3 rna, R3hdm1 rna, Mcm7 rna, Xrn2 rna, Hiat1 rna, Mcm4 rna, Pa2g4 rna, P2rx4 rna, Dand5 rna, Slc29a1 rna, Elovl1 rna, Ccna2 rna, Rbm38 rna, Dtymk rna, Appbp2 rna, ORF61 rna, Mef2d rna, Mkrn1 rna, Tkt rna, Ddx49 rna, Dgkz rna, Amy1 rna, Nat10 rna, Ankzf1 rna, Cabin1 rna, Ptp4a2 rna, Lactb2 rna, Pml rna, Imp3 rna, Polr2d rna, Bst2 rna, Emd rna, 2010204K13Rik rna, D4Wsu53e rna, Lrrc71 rna, Rcl1 rna, Arhgap23 rna, Ahcy rna, Bhlhe40 rna, Cyb5r1 rna, Bag3 rna, Ivns1abp rna, Lphn1 rna, Ak2 rna, Spcs3 rna, Tug1 rna, Nedd8 rna, B4galt1 rna, Pitpnm2 rna, 2410001C21Rik rna, Actc1 rna, Rasal1 rna, Rnf123 rna, TDPOZ1 rna, 1300001I01Rik rna, Xrcc6bp1 rna, Rer1 rna, Cyb5b rna, Pcnp rna, Stmn1 rna, Nup62 rna, Gna11 rna, Ncapd2 rna, Dpp7 rna, Vipas39 rna, Arfgap1 rna, Cd72 rna, Mll2 rna, Klhdc2 rna, Mll3 rna, Rmnd1 rna, 2810008D09Rik rna, Wdr77 rna, Slc35c2 rna, Tlk2 rna, Pdcd6 rna, Irf3 rna, Rgl2 rna, Rrnad1 rna, Clk1 rna, BC005624 rna, Zcchc17 rna, Fermt3 rna, Dync1li1 rna, Ing4 rna, Ace rna, Mettl22 rna, Tef rna, Dnaja3 rna, Pafah1b3 rna, Pdcd11 rna, Atp2a1 rna, Sall1 rna, Ctsa rna, Atg4d rna, Rbm6 rna, Slc25a12 rna, Psmb7 rna, Dctn2 rna, Ino80 rna, Chtop rna, Fbxl3 rna, Bmi1 rna, Csnk1d rna, Arl1 rna, Clcn4-2 rna, Tuba3a rna, Oxct1 rna, Trim25 rna, Tbc1d23 rna, Pnp rna, Mbtd1 rna, Trim11 rna, Akt3 rna, Kif1c rna, Prpsap1 rna, Smap2 rna, Larp1 rna, Olfr456 rna, Supt4h1 rna, Spata2 rna, Uhrf1bp1l rna, Sae1 rna). rna immunoprecipitation, B cell, spleen, PMID 23553835